# CPSF2
Organism: Homo sapiens

Complexes listed under this subunit:
1. CPSF: CPSF4, CPSF1, CPSF2, CPSF3 [SPIKE]
2. CPSF4, CPSF1, WDR33, CPSF2 [PDB; PDB:6urg]
3. CPSF complex: CPSF4, CPSF1, FIP1L1, CPSF2, CPSF3 [CORUM, Compleat, SIGNOR; PMID 14749727]
4. Histone pre-RNA core cleavage complex: CSTF2, SYMPK, CPSF2, CPSF3 [ComplexPortal; PMID 23071092, 14755292, 32029631, 34230059]
5. Polyadenylation complex (CSTF1, CSTF2, CSTF3, SYMPK CPSF1, CPSF2, CPSF3): CSTF2, CSTF1, CPSF1, CSTF3, SYMPK, CPSF2, CPSF3 [CORUM, Compleat; PMID 10669729]
6. pre-mRNA cleavage and polyadenylation specificity factor complex: CPSF4, CPSF1, FIP1L1, SYMPK, WDR33, CPSF2, CPSF3 [ComplexPortal, hu.MAP, hu.MAP2; PMID 35177536, 14755292, 29358758, 29208711, 33122294; PDB:7k95, PDB:6fuw, PDB:6BLY, PDB:6fbs, PDB:6BM0, PDB:6f9n]